EC 3.2.1.3: glucan 1,4-alpha-glucosidase (BRENDA) (part 14 of 16)

Protein in endophytic fungus EF6: isolated from Thai medicinal plants [Tangngamsakul 2011]
Substrates and products in endophytic fungus EF6: soluble starch is the best substrate, various raw starches, i.e. soluble starch, corn, tapioca, wheat, rice, sticky rice starch, are used as substrates [Tangngamsakul 2011]
Metals and ions in endophytic fungus EF6: Ca2+ (activates) [Tangngamsakul 2011]; Co2+ (activates) [Tangngamsakul 2011]; Mg2+ (activates) [Tangngamsakul 2011]; Mn2+ (activates) [Tangngamsakul 2011]
Activators (+) in endophytic fungus EF6: DMSO [Tangngamsakul 2011]; DTT [Tangngamsakul 2011]; EDTA [Tangngamsakul 2011]; glycerol [Tangngamsakul 2011]
Inhibitors (-) in endophytic fungus EF6: Hg2+ [Tangngamsakul 2011]
Specific activity in endophytic fungus EF6: 758 µmol/min/mg (purified enzyme, substrate is soluble starch, pH 6.0, 50°C) [Tangngamsakul 2011]
Localisation in endophytic fungus EF6: extracellular [Tangngamsakul 2011]
Subunits in endophytic fungus EF6: monomer (1 * 62200, SDS-PAGE, 1 * 62031, mass spectrometry) [Tangngamsakul 2011]
Molecular weight in endophytic fungus EF6: 62000 Da (gel filtration) [Tangngamsakul 2011]; 62031 Da (1 * 62200, SDS-PAGE, 1 * 62031, mass spectrometry) [Tangngamsakul 2011]; 62200 Da (1 * 62200, SDS-PAGE, 1 * 62031, mass spectrometry) [Tangngamsakul 2011]
pH optimum in endophytic fungus EF6: 6 [Tangngamsakul 2011]
pH range in endophytic fungus EF6: 3-9 (activity range, profile, overview) [Tangngamsakul 2011]
Temperature optimum in endophytic fungus EF6: 60 °C [Tangngamsakul 2011]
Temperature range in endophytic fungus EF6: 30-90 °C (activity range, profile, overview) [Tangngamsakul 2011]
pH stability in endophytic fungus EF6: 3 (purified enzyme, 1 h, 20% activity remaining) [Tangngamsakul 2011]; 4-7 (purified enzyme, 1 h, 50°C, stable) [Tangngamsakul 2011]; 9 (purified enzyme, 1 h, 40% activity remaining) [Tangngamsakul 2011]
Thermal stability in endophytic fungus EF6: 50 °C (purified enzyme, 1 h, stable up to, rapid decrease in activity above) [Tangngamsakul 2011]; 55 °C (purified enzyme, 1 h, 45% activity remaining) [Tangngamsakul 2011]
Purification in endophytic fungus EF6: native enzyme 14.49fold from culture medium by ammonium sulfate fractionation, anion exchange chromatography and gel filtration [Tangngamsakul 2011]
Names used in endophytic fungus EF6: glucoamylase [Tangngamsakul 2011]

Protein in Rhizopus niveus: studied in [Tanaka 1986, Marshall 1970]; isozymes glucoamylase C and D [Norouzian 2005]
Reaction and mechanism in Rhizopus niveus: (alpha-D-glucopyranosyl-(1-4))n-alpha-D-glucopyranose + H2O = (alpha-D-glucopyranosyl-(1-4))n-1-alpha-D-glucopyranose + beta-D-glucopyranose (cleavage of alpha-1,4-linkages is preferred to cleavage of alpha-1,6-linkages) [Norouzian 2005]
Natural substrates and products in Rhizopus niveus: starch + H2O -> beta-D-glucose + ? (the starch binding domain of glucoamylase plays an active role in hydrolyzing raw starch and supports the enzyme adsorption to the cell wall where local increase of enzyme concentration may result in enhanced glucose flow to the cell) [Norouzian 2005]; starch + H2O -> starch + beta-D-glucose (the enzyme is required for degradation of raw starch) [Norouzian 2005]
Substrates and products in Rhizopus niveus: the enzyme consists of at least two domains, one for adsorption to the starch molecule in the N-terminal portion, and the other for catalyzing starch degradation in the C-terminal portion [Tanaka 1986]; amylopectin + H2O -> D-glucose + ? [Marshall 1970]; glycogen + H2O -> glucose + ? (shellfish glycogen, sweet-corn phytoglycogen, skate liver glycogen, human muscle glycogen, rabbit muscle glycogen, cat liver glycogen, cat liver glycogen. Incomplete conversion to glucose in absence of alpha-amylase) [Marshall 1970]; starch + H2O -> glucose + ? (waxy-maize starch, waxy-sorghum starch, floridean starch. Incomplete conversion to glucose in absence of alpha-amylase) [Marshall 1970]; starch + H2O -> beta-D-glucose + ? (the enzyme hydrolyzes alpha-1,4 glycosidic linkages in raw, sparsely soluble or soluble starches and related oligosaccharides with the inversion of the anomeric configuration to produce beta-glucose) [Norouzian 2005]; starch + H2O -> starch + beta-D-glucose [Norouzian 2005]
Localisation in Rhizopus niveus: cell wall (the enzyme is adsorbed to the cell wall) [Norouzian 2005]; extracellular [Norouzian 2005]
Source tissue in Rhizopus niveus: culture conditions for enzyme production, overview [Norouzian 2005]
Post-translational modification in Rhizopus niveus: glycoprotein (O-glycosylation, isozymes glucoamylase C and D have 14.9% and 12.7% carbohydrate content, respectively) [Norouzian 2005]; glycoprotein (glucoamylase C and D contain 14.9% and 12.7% carbohydrate, respectively) [Norouzian 2005]
Variants in Rhizopus niveus: improvement of enzyme for industrial applications [Norouzian 2005]
Subunits in Rhizopus niveus: the enzyme consists of a catalytic domain and a starch binding domain connected by an O-glycosylated peptide linker located at the N-terminus [Norouzian 2005]; fungal glucoamylases contain up to 7 subsites for substrate binding with highly varying affinity, the enzymes have two domains, namely a catalytic domain and a starch binding domain, the two domains are connected by an O-glycosylated polypeptide linker located at the N-terminus [Norouzian 2005]
Cloning in Rhizopus niveus: expression in yeast [Tanaka 1986]
Application in Rhizopus niveus: industry (the enzyme is useful in industrial applications) [Norouzian 2005]
Names used in Rhizopus niveus: amyloglucosidase [Norouzian 2005]; GA [Norouzian 2005]; gamma-amylase [Norouzian 2005]; glucoamylase [Norouzian 2005]; glucoamylase C [Norouzian 2005]; glucoamylase D [Norouzian 2005]

Protein in Beta vulgaris: studied in [Masuda 1988, Chiba 1978]
Substrates and products in Beta vulgaris: starch + H2O -> glucose + ? (soluble) [Masuda 1988, Chiba 1978]; maltose + H2O -> 2 glucose [Chiba 1978]
KM in Beta vulgaris: 7.8 mg/ml for soluble starch [Masuda 1988]; 6.8 mg/ml for maltose, 1.9 mg/ml for soluble starch [Chiba 1978]
Specific activity in Beta vulgaris: 94.7 µmol/min/mg (callus) [Masuda 1988]; 102.2 µmol/min/mg (suspension culture) [Masuda 1988]; 20 µmol/min/mg [Chiba 1978]
Localisation in Beta vulgaris: in callus the enzyme is present in the soluble fraction, in suspension culture it is present predominantly in the extracellular fraction [Masuda 1988]
Source tissue in Beta vulgaris: callus [Masuda 1988]; cell culture [Masuda 1988]; root (mature) [Masuda 1988]; seed [Chiba 1978]
Post-translational modification in Beta vulgaris: glycoprotein [Masuda 1988]
Subunits in Beta vulgaris: x * 83000, SDS-PAGE [Masuda 1988]; x * 91000, SDS-PAGE [Chiba 1978]
Molecular weight in Beta vulgaris: 83000 Da (x * 83000, SDS-PAGE) [Masuda 1988]; 91000 Da (x * 91000, SDS-PAGE) [Chiba 1978]
pH optimum in Beta vulgaris: 4.4 [Masuda 1988]; 4.1-4.7 [Chiba 1978]
pH range in Beta vulgaris: 2.3-6.5 (pH 2.3: about 20% of maximal maltase activity, about 50% of glucoamylase activity, pH 6.5: about 25% of maltase activity, about 35% of glucoamylase activity) [Chiba 1978]
Temperature optimum in Beta vulgaris: 70 °C [Masuda 1988]; 65 °C [Chiba 1978]
pH stability in Beta vulgaris: 3-8 (7°C, 20 h, stable) [Chiba 1978]
Thermal stability in Beta vulgaris: 65 °C (10 min, stable) [Masuda 1988]; 65 °C (37°C, 10 min, stable up to) [Chiba 1978]

Protein in Acremonium sp.: studied in [Marlida 2000]
Natural substrates and products in Acremonium sp.: starch + H2O -> beta-D-glucose + ? (raw sago starch) [Marlida 2000]
Substrates and products in Acremonium sp.: amylopectin + H2O -> beta-D-glucose + ? (933% of activity with soluble starch) [Marlida 2000]; amylose + H2O -> beta-D-glucose + ? (187% of activity with soluble starch) [Marlida 2000]; pullulan + H2O -> beta-D-glucose + ? (182% of activity with soluble starch) [Marlida 2000]; starch + H2O -> beta-D-glucose + ? (activities with starch in descending order, wheat starch, rice starch, sago starch, potato starch, soluble starch, tapioca starch and corn starch) [Marlida 2000]
Metals and ions in Acremonium sp.: Ca2+ (1 mM, 57% increase in activity) [Marlida 2000]; Mn2+ (1 mM, 57% increase in activity) [Marlida 2000]
Inhibitors (-) in Acremonium sp.: Ba2+ (1 mM, 56% inhibition) [Marlida 2000]; EDTA (1 mM, 98% inhibition) [Marlida 2000]; Fe3+ (1 mM, 34% inhibition) [Marlida 2000]; Hg2+ (1 mM, 70% inhibition) [Marlida 2000]; Ni2+ (1 mM, 63% inhibition) [Marlida 2000]; Sr2+ (1 mM, 68% inhibition) [Marlida 2000]
KM in Acremonium sp.: for starch (10 mg/ml, 55°C, pH 5.0) [Marlida 2000]
Specific activity in Acremonium sp.: 978 µmol/min/mg [Marlida 2000]
pH optimum in Acremonium sp.: 5.5 [Marlida 2000]
pH range in Acremonium sp.: 3-9 (approx. 40% of maximal activity at pH 3.0, approx. 10% of maximal activity at pH 9.0) [Marlida 2000]
Temperature optimum in Acremonium sp.: 55 °C [Marlida 2000]
Temperature range in Acremonium sp.: 40-65 °C (approx. 35% of maximal activity at 40°C, approx. 30% of maximal activity at 65°C) [Marlida 2000]
pH stability in Acremonium sp.: 3-9 (approx. 15% loss of activity after 22 h at pH 3.0 and 4°C, approx. 72% loss of activity after 22 h at pH 9.0 and 4°C) [Marlida 2000]
Thermal stability in Acremonium sp.: 40 °C (approx. 15% loss of activity after 30 min) [Marlida 2000]; 55 °C (no loss of activity after 30 min) [Marlida 2000]; 60 °C (approx. 20% loss of activity after 30 min) [Marlida 2000]; 65 °C (approx. 80% loss of activity after 30 min) [Marlida 2000]
Purification in Acremonium sp.: ultrafiltrate, DEAE-Toyopearl 650 S, Sephadex G-150 [Marlida 2000]

Protein in Mus musculus: studied in [Diaz-Sotomayor 2013]; Mgam (Q6XK24) [Simsek 2015]
Natural substrates and products in Mus musculus: starch + H2O -> ? [Simsek 2015]
Substrates and products in Mus musculus: starch + H2O -> ? (soluble starch) [Simsek 2015]
Inhibitors (-) in Mus musculus: (+)-catechin (noncompetitive inhibition) [Simsek 2015]; caffeic acid (noncompetitive inhibition) [Simsek 2015]; chlorogenic acid (noncompetitive inhibition) [Simsek 2015]; epigallocatechin gallate (EGCG, noncompetitive inhibition) [Simsek 2015]; gallic acid (noncompetitive inhibition) [Simsek 2015]; kinetics and mechanism of inhibition of the recombinant glucoamylase subunit Ct-MGAM and sucrase subunit Ct-SI, overview [Simsek 2015]
IC50 in Mus musculus: 0.00151 mM for epigallocatechin gallate (pH not specified in the publication, 37°C, recombinant glucoamylase subunit Ct-SI) [Simsek 2015]; 0.0017 mM for epigallocatechin gallate (pH not specified in the publication, 37°C, recombinant glucoamylase subunit Ct-MGAM) [Simsek 2015]; 0.0018 mM for chlorogenic acid (pH not specified in the publication, 37°C, recombinant glucoamylase subunit Ct-SI) [Simsek 2015]; 0.003 mM for chlorogenic acid (pH not specified in the publication, 37°C, recombinant glucoamylase subunit Ct-MGAM) [Simsek 2015]; 0.0204 mM for (+)-catechin (pH not specified in the publication, 37°C, recombinant glucoamylase subunit Ct-MGAM) [Simsek 2015]; 0.0216 mM for (+)-catechin (pH not specified in the publication, 37°C, recombinant glucoamylase subunit Ct-SI) [Simsek 2015]; 0.0249 mM for gallic acid (pH not specified in the publication, 37°C, recombinant glucoamylase subunit Ct-MGAM) [Simsek 2015]; 0.0313 mM for gallic acid (pH not specified in the publication, 37°C, recombinant glucoamylase subunit Ct-SI) [Simsek 2015]; 0.0565 mM for caffeic acid (pH not specified in the publication, 37°C, recombinant glucoamylase subunit Ct-MGAM) [Simsek 2015]; 0.0582 mM for caffeic acid (pH not specified in the publication, 37°C, recombinant glucoamylase subunit Ct-SI) [Simsek 2015]
Localisation in Mus musculus: membrane [Simsek 2015]
Temperature optimum in Mus musculus: 37 °C (assay at) [Simsek 2015]
Cloning in Mus musculus: recombinant expression of the glucoamylase subunit Ct-MGAM splice form N20 and the sucrase subunit Ct-SI in Spodoptera frugiperda Sf9 cells using the baculovirus transfection system [Simsek 2015]
Purification in Mus musculus: recombinant glucoamylase subunit Ct-MGAM splice form N20 and subunit Ct-SI from Spodoptera frugiperda Sf9 cells [Simsek 2015]
Application in Mus musculus: nutrition (feeding of maltase-glucoamylase null and wild-type mice with starch diets ad libitum and ad limitum. After ad libitum meals, null and wild-type mice have similar increases of blood glucose concentration. At low intakes, null mice have less fractional glucogenesis than wild-type mice. Null mice do not reduce fractional glucogenesis responses to ad libitum intakes demonstrating the dominant role of sucrose-isomaltase activity during full feeding) [Diaz-Sotomayor 2013]
Names used in Mus musculus: glucoamylase [Simsek 2015]

Protein in Rasamsonia emersonii: ga (Q9C1V4) [Nielsen 2002]
Natural substrates and products in Rasamsonia emersonii: starch + H2O -> beta-D-glucose + ? [Nielsen 2002]
Substrates and products in Rasamsonia emersonii: isomaltose + H2O <=> beta-D-glucose [Nielsen 2002]; maltoheptaose + H2O -> maltohexaose + D-glucose [Nielsen 2002]; maltose + H2O <=> beta-D-glucose + D-glucose [Nielsen 2002]
KM in Rasamsonia emersonii: 0.61 mM for maltoheptaose (45°C, pH 4.5) [Nielsen 2002]; 3.8 mM for maltose (45°C, pH 4.5) [Nielsen 2002]; 53.6 mM for isomaltose (45°C, pH 4.5) [Nielsen 2002]
kcat in Rasamsonia emersonii: 2.7 s-1 for isomaltose (45°C, pH 4.5) [Nielsen 2002]; 31.3 s-1 for maltose (45°C, pH 4.5) [Nielsen 2002]; 221.3 s-1 for maltoheptaose (45°C, pH 4.5) [Nielsen 2002]
Post-translational modification in Rasamsonia emersonii: glycoprotein [Nielsen 2002]
Subunits in Rasamsonia emersonii: x * 62800, deduced from nucleotide sequence [Nielsen 2002]; x * 70000, SDS-PAGE, recombinant glucoamylase [Nielsen 2002]
Molecular weight in Rasamsonia emersonii: 62800 Da (x * 62800, deduced from nucleotide sequence) [Nielsen 2002]; 70000 Da (x * 70000, SDS-PAGE, recombinant glucoamylase) [Nielsen 2002]
pH optimum in Rasamsonia emersonii: 4.5 [Nielsen 2002]
pH range in Rasamsonia emersonii: 3-7 (approx. 50% of maximal activity at pH 3.0, almost no activity at pH 7.0) [Nielsen 2002]
Temperature optimum in Rasamsonia emersonii: 70 °C [Nielsen 2002]
Temperature range in Rasamsonia emersonii: 25-90 °C (approx. 15% of maximal activity at 25°C, approx. 20% of maximal activity a 90°C) [Nielsen 2002]
pI in Rasamsonia emersonii: 3.5 [Nielsen 2002]
Thermal stability in Rasamsonia emersonii: 65 °C (approx. 20% and 50% losss of activity after 20 h and 48 h, respectively, in the presence of 30% glucose) [Nielsen 2002]
Cloning in Rasamsonia emersonii: expression in Aspergillus niger [Nielsen 2002]
Purification in Rasamsonia emersonii: recombinant glucoamylase, ultrafiltration, SP-Sepharose, Q-Sepharose [Nielsen 2002]
Names used in Rasamsonia emersonii: GA [Nielsen 2002]

Protein in Aspergillus foetidus: studied in [Manjunath 1983, Norouzian 2005]
Reaction and mechanism in Aspergillus foetidus: (alpha-D-glucopyranosyl-(1-4))n-alpha-D-glucopyranose + H2O = (alpha-D-glucopyranosyl-(1-4))n-1-alpha-D-glucopyranose + beta-D-glucopyranose (cleavage of alpha-1,4-linkages is preferred to cleavage of alpha-1,6-linkages) [Norouzian 2005]
Natural substrates and products in Aspergillus foetidus: starch + H2O -> beta-D-glucose + ? (the starch binding domain of glucoamylase plays an active role in hydrolyzing raw starch and supports the enzyme adsorption to the cell wall where local increase of enzyme concentration may result in enhanced glucose flow to the cell) [Norouzian 2005]; starch + H2O -> starch + beta-D-glucose (the enzyme is required for degradation of raw starch) [Norouzian 2005]
Substrates and products in Aspergillus foetidus: starch + H2O -> beta-D-glucose + ? (the enzyme hydrolyzes alpha-1,4 glycosidic linkages in raw, sparsely soluble or soluble starches and related oligosaccharides with the inversion of the anomeric configuration to produce beta-glucose) [Norouzian 2005]; starch + H2O -> starch + beta-D-glucose [Norouzian 2005]
Localisation in Aspergillus foetidus: cell wall (the enzyme is adsorbed to the cell wall) [Norouzian 2005]; extracellular [Norouzian 2005]
Post-translational modification in Aspergillus foetidus: glycoprotein (carbohydrate groups seem to play an important role in stabilizing the structure against inactivation by heat and storage) [Manjunath 1983]; glycoprotein (glucoamylase I contains 52.2 mol of carbohydrate per mol of enzyme, glucoamylase II contains 48.5 mol of carbohydrate per mol of enzyme) [Manjunath 1983]; glycoprotein [Norouzian 2005]; glycoprotein (O-glycosylation) [Norouzian 2005]
Subunits in Aspergillus foetidus: monomer (1 * 78000, glucoamylase I, SDS-PAGE) [Manjunath 1983]; monomer (1 * 60000, glucoamylase II, SDS-PAGE) [Manjunath 1983]; the enzyme consists of a catalytic domain and a starch binding domain connected by an O-glycosylated peptide linker located at the N-terminus [Norouzian 2005]; fungal glucoamylases contain up to 7 subsites for substrate binding with highly varying affinity, the enzymes have two domains, namely a catalytic domain and a starch binding domain, the two domains are connected by an O-glycosylated polypeptide linker located at the N-terminus [Norouzian 2005]
Molecular weight in Aspergillus foetidus: 54000 Da (glucoamylase II, approach to equilibrium method, gel filtration) [Manjunath 1983]; 60000 Da (1 * 60000, glucoamylase II, SDS-PAGE) [Manjunath 1983]; 75000 Da (glucoamylase I, approach to equilibrium method, gel filtration) [Manjunath 1983]; 78000 Da (1 * 78000, glucoamylase I, SDS-PAGE) [Manjunath 1983]
Names used in Aspergillus foetidus: amyloglucosidase [Norouzian 2005]; GA [Norouzian 2005]; gamma-amylase [Norouzian 2005]; glucoamylase [Norouzian 2005]

Protein in Rana japonica: studied in [Takesue 1996]
Natural substrates and products in Rana japonica: the enzyme is responsible for much of the isomaltase and maltase activities in the intestine of the frog [Takesue 1996]
Substrates and products in Rana japonica: amylopectin + H2O -> D-glucose + ? [Takesue 1996]; amylose + H2O -> glucose + ? [Takesue 1996]; glycogen + H2O -> glucose + ? [Takesue 1996]; isomaltose + H2O -> glucose [Takesue 1996]; maltose + H2O -> 2 glucose [Takesue 1996]; starch + H2O -> glucose + ? (soluble) [Takesue 1996]
KM in Rana japonica: 0.7 mM for amylopectin [Takesue 1996]; 1.1 mM for maltose [Takesue 1996]; 1.4 mM for glycogen [Takesue 1996]; 1.7 mM for starch (soluble) [Takesue 1996]; 1.8 mM for amylose [Takesue 1996]; 4 mM for isomaltose [Takesue 1996]
Source tissue in Rana japonica: intestine (brush border membrane) [Takesue 1996]
Subunits in Rana japonica: dimer (1 * 116000 + 1 * 212000, SDS-PAGE) [Takesue 1996]
Molecular weight in Rana japonica: 116000 Da (1 * 116000 + 1 * 212000, SDS-PAGE) [Takesue 1996]; 212000 Da (1 * 116000 + 1 * 212000, SDS-PAGE) [Takesue 1996]; 440000 Da (papain solubilized enzyme, gel filtration) [Takesue 1996]; 550000 Da (detergent solubilized enzyme, gel filtration) [Takesue 1996]
pH optimum in Rana japonica: 6-7 (hydrolysis of isomaltose) [Takesue 1996]; 6.5-7.5 (hydrolysis of soluble starch) [Takesue 1996]; 7-8 (hydrolysis of maltose) [Takesue 1996]

Protein in Aspergillus coreanus: traditional Korean Nuruk fungi, two isozymes GA-I and GA-II [Han 2005]
Substrates and products in Aspergillus coreanus: starch + H2O -> starch + beta-D-glucose (soluble starch, raw rice starch, and raw wheat starch, the latter is the preferred substrate) [Han 2005]
Metals and ions in Aspergillus coreanus: Cu2+ (activation at 1 mM of isozyme GA-I and isozyme GA-II) [Han 2005]; Mn2+ (activation at 1 mM of isozyme GA-I and isozyme GA-II) [Han 2005]
Inhibitors (-) in Aspergillus coreanus: 4-chloromercuribenzoate (slight inhibition of isozyme GA-II at 1 mM, no inhibition of isozyme GA-I) [Han 2005]; DTT (slight inhibition of isozyme GA-II at 1 mM, no inhibition of isozyme GA-I) [Han 2005]; EDTA (slight inhibition of isozyme GA-II at 1 mM, no inhibition of isozyme GA-I) [Han 2005]; N-bromosuccinimide (complete inhibition at 1 mM of isozyme GA-I and isozyme GA-II) [Han 2005]; pyridoxal 5'-phosphate (slight inhibition of isozyme GA-II at 1 mM, no inhibition of isozyme GA-I) [Han 2005]
KM in Aspergillus coreanus: 3.57 mM for starch (pH 4.0, 60°C, isozyme GA-I) [Han 2005]; 6.25 mM for starch (pH 4.0, 65°C, isozyme GA-II) [Han 2005]
Source tissue in Aspergillus coreanus: culture on uncooked solid-state wheat bran medium [Han 2005]
Subunits in Aspergillus coreanus: monomer (1 * 64000, isozyme GA-I, SDS-PAGE, 1 * 91000, isozyme GA-II, SDS-PAGE) [Han 2005]
Molecular weight in Aspergillus coreanus: 62000 Da (isozyme GA-I, gel filtration) [Han 2005]; 64000 Da (1 * 64000, isozyme GA-I, SDS-PAGE, 1 * 91000, isozyme GA-II, SDS-PAGE) [Han 2005]; 90000 Da (isozyme GA-II, gel filtration) [Han 2005]; 91000 Da (1 * 64000, isozyme GA-I, SDS-PAGE, 1 * 91000, isozyme GA-II, SDS-PAGE) [Han 2005]
pH optimum in Aspergillus coreanus: 4 (isozyme GA-I and isozyme GA-II) [Han 2005]
Temperature optimum in Aspergillus coreanus: 60 °C (isozyme GA-I) [Han 2005]; 65 °C (isozyme GA-II) [Han 2005]
Purification in Aspergillus coreanus: two native isozymes GA-I and GA-II, 5.8 and 9.6fold, respectively, to homogeneity [Han 2005]
Names used in Aspergillus coreanus: GA [Han 2005]; glucoamylase [Han 2005]

Protein in Acremonium charticola: studied in [Manjunath 1983, Krzechowska 1975]
Substrates and products in Acremonium charticola: amylopectin + H2O -> D-glucose + ? [Manjunath 1983]; amylose + H2O -> glucose + ? [Manjunath 1983]; maltotetraose + H2O -> ? [Manjunath 1983]; maltotriose + H2O -> maltose + glucose [Manjunath 1983]; amylopectin + H2O -> D-glucose + ? (84% of the activity with starch) [Krzechowska 1975]; amylose + H2O -> glucose + ? (61% of the activity with starch) [Krzechowska 1975]; maltose + H2O -> 2 glucose (19% of the activity with starch) [Krzechowska 1975]; maltotetraose + H2O -> ? (60% of the activity with maltose) [Krzechowska 1975]; maltotriose + H2O -> maltose + glucose (47% of the activity with starch) [Krzechowska 1975]
Specific activity in Acremonium charticola: 23.7 µmol/min/mg [Krzechowska 1975]
Source tissue in Acremonium charticola: culture medium [Krzechowska 1975]
Post-translational modification in Acremonium charticola: glycoprotein [Manjunath 1983]; glycoprotein (contains 6.6% sugars, mannose and glucosamine) [Krzechowska 1975]
Molecular weight in Acremonium charticola: 69000 Da [Manjunath 1983]; 69000 Da (gel filtration) [Krzechowska 1975]
pH optimum in Acremonium charticola: 5-5.5 [Manjunath 1983]; 5.4 [Krzechowska 1975]
pH range in Acremonium charticola: 3-7 (pH 3.0: about 55% of maximal activity, pH 7.0: about 60% of maximal activity) [Krzechowska 1975]
Temperature optimum in Acremonium charticola: 60 °C [Krzechowska 1975]

Protein in Monascus kaoliang: two active forms; nov-sp. F-1 [Norouzian 2005]
Reaction and mechanism in Monascus kaoliang: (alpha-D-glucopyranosyl-(1-4))n-alpha-D-glucopyranose + H2O = (alpha-D-glucopyranosyl-(1-4))n-1-alpha-D-glucopyranose + beta-D-glucopyranose (cleavage of alpha-1,4-linkages is preferred to cleavage of alpha-1,6-linkages) [Norouzian 2005]
Natural substrates and products in Monascus kaoliang: starch + H2O -> beta-D-glucose + ? (the starch binding domain of glucoamylase plays an active role in hydrolyzing raw starch and supports the enzyme adsorption to the cell wall where local increase of enzyme concentration may result in enhanced glucose flow to the cell) [Norouzian 2005]; starch + H2O -> starch + beta-D-glucose (the enzyme is required for degradation of raw starch) [Norouzian 2005]
Substrates and products in Monascus kaoliang: starch + H2O -> beta-D-glucose + ? (the enzyme hydrolyzes alpha-1,4 glycosidic linkages in raw, sparsely soluble or soluble starches and related oligosaccharides with the inversion of the anomeric configuration to produce beta-glucose) [Norouzian 2005]; starch + H2O -> starch + beta-D-glucose [Norouzian 2005]
Localisation in Monascus kaoliang: cell wall (the enzyme is adsorbed to the cell wall) [Norouzian 2005]; extracellular [Norouzian 2005]
Post-translational modification in Monascus kaoliang: glycoprotein [Norouzian 2005]; glycoprotein (O-glycosylation) [Norouzian 2005]
Subunits in Monascus kaoliang: the enzyme consists of a catalytic domain and a starch binding domain connected by an O-glycosylated peptide linker located at the N-terminus [Norouzian 2005]; fungal glucoamylases contain up to 7 subsites for substrate bindingwith highly varying affinity, the enzymes have two domains, namely a catalytic domain and a starch binding domain, the two domains are connected by an O-glycosylated polypeptide linker located at the N-terminus [Norouzian 2005]
pH optimum in Monascus kaoliang: 4.5 (active form 1) [Norouzian 2005]; 4.5 (active enzyme form I) [Norouzian 2005]; 4.7 (active form 2) [Norouzian 2005]; 4.7 (active enzyme form II) [Norouzian 2005]
Names used in Monascus kaoliang: amyloglucosidase [Norouzian 2005]; GA [Norouzian 2005]; gamma-amylase [Norouzian 2005]; glucoamylase [Norouzian 2005]

Protein in Blastobotrys adeninivorans: LS3 [Buettner 1987]
Substrates and products in Blastobotrys adeninivorans: glycogen + H2O -> glucose + ? [Buettner 1987]; maltose + H2O -> 2 glucose [Buettner 1987]; starch + H2O -> glucose + ? (soluble) [Buettner 1987]; starch + H2O -> glucose + ? (wheat starch, potato starch, corn starch) [Buettner 1987]
Inhibitors (-) in Blastobotrys adeninivorans: cellobiose (5 mM, slight inhibition of starch hydrolysis) [Buettner 1987]; fructose (5 mM, slight inhibition of starch hydrolysis) [Buettner 1987]; sorbitol (5 mM, slight inhibition of starch hydrolysis) [Buettner 1987]; xylose (5 mM, slight inhibition of starch hydrolysis) [Buettner 1987]
KM in Blastobotrys adeninivorans: 4 g/l for maltose [Buettner 1987]; 1.2 g/l for soluble starch [Buettner 1987]
Localisation in Blastobotrys adeninivorans: extracellular [Buettner 1987]
Post-translational modification in Blastobotrys adeninivorans: glycoprotein [Buettner 1987]
Molecular weight in Blastobotrys adeninivorans: 225000 Da (gel filtration) [Buettner 1987]
pH optimum in Blastobotrys adeninivorans: 4-5.5 [Buettner 1987]
pH range in Blastobotrys adeninivorans: 3.5-6 (pH 3.5: about 50% of maximal activity, pH 6.0: about 35% of maximal activity) [Buettner 1987]
Temperature optimum in Blastobotrys adeninivorans: 60-70 °C (in dependence of substrate concentration) [Buettner 1987]
Thermal stability in Blastobotrys adeninivorans: 50 °C (15 min, stable in presence of 1.25% soluble starch, about 80% loss of activity without starch) [Buettner 1987]; 70 °C (fairly stable at approximately 4% of soluble starch) [Buettner 1987]

Protein in Lipomyces kononenkoae: CBS 5608 mutant [Chun 1995]
Substrates and products in Lipomyces kononenkoae: alpha-cyclodextrin + H2O -> glucose + ? [Chun 1995]; beta-cyclodextrin + H2O -> ? [Chun 1995]
KM in Lipomyces kononenkoae: 6.57 mg/ml for glucoamylase I with starch as substrate, 4.52 mg/ml for glucoamylase II with starch as substrate. 0.15 mg/ml for glucoamylase II with alpha-cyclodextrin as substrate, 2.0 mg/ml for glucoamylase II with beta-cyclodextrin as substrate [Chun 1995]
Localisation in Lipomyces kononenkoae: extracellular [Chun 1995]
Post-translational modification in Lipomyces kononenkoae: glycoprotein (glucoamylase I contains 7.5% carbohydrate, glucoamylase II contains 6.5% carbohydrate) [Chun 1995]
Subunits in Lipomyces kononenkoae: dimer (2 * 150000, glucoamylase I, SDS-PAGE) [Chun 1995]; monomer (1 * 128000, glucoamylase II, SDS-PAGE) [Chun 1995]
Molecular weight in Lipomyces kononenkoae: 128000 Da (1 * 128000, glucoamylase II, SDS-PAGE) [Chun 1995]; 140000 Da (glucoamylase II, gel filtration) [Chun 1995]; 150000 Da (2 * 150000, glucoamylase I, SDS-PAGE) [Chun 1995]; 230000 Da (glucoamylase I, gel filtration) [Chun 1995]
pH optimum in Lipomyces kononenkoae: 4.5 [Chun 1995]
Temperature optimum in Lipomyces kononenkoae: 60 °C [Chun 1995]
pH stability in Lipomyces kononenkoae: 4-6.5 (stable) [Chun 1995]; 5-8 (stable) [Chun 1995]
Thermal stability in Lipomyces kononenkoae: 50-60 °C (stable) [Chun 1995]; 70 °C (rapid inactivation above) [Chun 1995]
Purification in Lipomyces kononenkoae: glucoamylase I and II [Chun 1995]

Protein in Talaromyces verruculosus: A0A1L5IUR2 [Volkov 2015]
Substrates and products in Talaromyces verruculosus: amylopectin + H2O -> ? [Volkov 2015]; amylose + H2O -> D-glucose + ? [Volkov 2015]; maltose + H2O -> 2 D-glucose [Volkov 2015]; no substrate: 4-nitrophenyl alpha-D-glucopyranoside [Volkov 2015]; starch + H2O -> D-glucose + ? [Volkov 2015]
Specific activity in Talaromyces verruculosus: 0.3 µmol/min/mg (substrate maltose, pH 4.7, 40°C) [Volkov 2015]; 3.6 µmol/min/mg (substrate amylose, pH 4.7, 58°C) [Volkov 2015]; 4.7 µmol/min/mg (substrate starch, pH 4.7, 30°C) [Volkov 2015]; 4.8 µmol/min/mg (substrate amylopectin, pH 4.7, 58°C) [Volkov 2015]
Localisation in Talaromyces verruculosus: extracellular [Volkov 2015]
Subunits in Talaromyces verruculosus: x * 88000, SDS-PAGE, x * 65989, calculated [Volkov 2015]
pH optimum in Talaromyces verruculosus: 4 [Volkov 2015]
pH range in Talaromyces verruculosus: 4.7 (90% of maximum activity) [Volkov 2015]
pI in Talaromyces verruculosus: 3.8 (isoelectric focusing) [Volkov 2015]; 4.6 (calculated) [Volkov 2015]
Crystal structure in Talaromyces verruculosus: modeling of structure based on PDB entry 2vn7 [Volkov 2015]
Cloning in Talaromyces verruculosus: expression in Penicillium canescens [Volkov 2015]
Names used in Talaromyces verruculosus: Gla1 [Volkov 2015]

References:
[Masuda 1988] Masuda, H.; Murata, M.; Takahashi, T.; Sugawara, S. Purification and properties of glucoamylase from sugar beet cells in suspension culture (1988), Plant Physiol., 88, 172-177.
[Buettner 1987] Buettner, R.; Bode, R.; Birnbaum, D. Purification and characterization of the extracellular glucoamylase from the yeast Trichosporon adeninovorans (1987), J. Basic Microbiol., 27, 299-308.
[Tanaka 1986] Tanaka, Y.; Ashikari, T.; Nakamura, N.; Kiuchi, N.; Shibano, Y.; Amachi, T.; Yoshuzumi, H. Glucoamylase produced by Rhizopus and by a recombinant yeast containing the Rhizopus glucoamylase gene (1986), Agric. Biol. Chem., 50, 1737-1742.
[Manjunath 1983] Manjunath, P.; Shenoy, B.C.; Raghavendra Roa, M.R. Fungal glucoamylases (1983), J. Appl. Biochem., 5, 235-260.
[Chiba 1978] Chiba, S.; Inomata, S.; Matsui, H.; Shimomura, T. Purification and properties of an alpha-glucosidase (glucoamylase) in sugar beet seed (1978), Agric. Biol. Chem., 42, 241-245.
[Krzechowska 1975] Krzechowska, M.; Urbanek, H. Isolation and some properties of glucoamylase from Cephalosporium charticola Lindau (1975), Appl. Microbiol., 30, 163-166.
[Marshall 1970] Marshall, J.J.; Whelan, W.J. Incomplete conversion of glycogen and starch by crystalline amyloglucosidase and its importance in the determination of amylaceous polymers (1970), FEBS Lett., 9, 85-88.
[Takesue 1996] Takesue, Y.; Takesue, S. Purification and characterization of alpha-glucosidase complex from the intestine of the frog, Rana japonica (1996), Biochim. Biophys. Acta, 1296, 152-158.
[Chun 1995] Chun, S.B.; Bai, S.; Im, S.Y.; Choi, W.K.; Lee, J.J. Purification and characterization of two extracellular glucoamylase isozymes from Lipomyces kononenkoae (1995), J. Biochem. Mol. Biol., 28, 375-381.
[Marlida 2000] Marlida, Y.; Saari, N.; Hassan, Z.; Radu, S.; Bakar, J. Purification and characterization of sago starch-degrading glucoamylase from Acremonium sp. endophytic fungus (2000), Food Chem., 71, 221-227.
[Nielsen 2002] Nielsen, B.R.; Lehmbeck, J.; Frandsen, T.P. Cloning, heterologous expression, and enzymatic characterization of a thermostable glucoamylase from Talaromyces emersonii (2002), Protein Expr. Purif., 26, 1-8.
[Norouzian 2005] Norouzian, D.; Akbarzadeh, A.; Scharer, J.M.; Moo Young, M. Fungal glucoamylases (2005), Biotechnol. Adv., 24, 80-85.
[Han 2005] Han, Y.J.; Yu, T.S. Characterization of two forms of glucoamylase from traditional Korean Nuruk fungi, Aspergillus coreanus NR 15-1 (2005), J. Microbiol. Biotechnol., 15, 239-246.
[Tangngamsakul 2011] Tangngamsakul, P.; Karnchanatat, A.; Sihanonth, P.; Sangvanich, P. An extracellular glucoamylase produced by endophytic fungus EF6 (2011), Appl. Biochem. Microbiol., 47, 412-418.
[Diaz-Sotomayor 2013] Diaz-Sotomayor, M.; Quezada-Calvillo, R.; Avery, S.E.; Chacko, S.K.; Yan, L.K.; Lin, A.H.; Ao, Z.H.; Hamaker, B.R.; Nichols, B.L. Maltase-glucoamylase modulates gluconeogenesis and sucrase-isomaltase dominates starch digestion glucogenesis (2013), J. Pediatr. Gastroenterol. Nutr., 57, 704-712.
[Volkov 2015] Volkov, P.V.; Rozhkova, A.M.; Gusakov, A.V.; Zorov, I.N.; Sinitsyn, A.P. Glucoamylases from Penicillium verruculosum and Myceliophthora thermophila analysis of differences in activity against polymeric substrates based on 3D model structures of the intact enzymes (2015), Biochimie, 110, 45-51 .
[Simsek 2015] Simsek, M.; Quezada-Calvillo, R.; Ferruzzi, M.G.; Nichols, B.L.; Hamaker, B.R. Dietary phenolic compounds selectively inhibit the individual subunits of maltase-glucoamylase and sucrase-isomaltase with the potential of modulating glucose release (2015), J. Agric. Food Chem., 63, 3873-3879 .